ITGAD (integrin, alpha D)
Signalling relations curated in SPIKE. Organism: Homo sapiens.

Interacts with: LTBR [PMID 14681455]